Sarma2012 - Interaction topologies of MAPK cascade (M2_K2_QSS_USEQ) (BioModels MODEL1204280034)

Publication: PMID 22748295

Sarma2012 - Interaction topologies of MAPK cascade (M2_K2_QSS_USEQ)
The paper presents the various interaction topologies between the kinases and phosphatases of MAPK cascade. They are represented as M1, M2, M3 and M4. The kinases of the cascades are MKKK, MKK and MK, and Phos1, Phos2 and Phos3 are phosphatases of the system. All three kinases in a M1 type network have specific phosphatases Phos1, Phos2 and Phos3 for the dephosphorylation process. In a M2 type system, kinases MKKK and MKK are dephosphorylated by Phos1 and MK is dephosphorylated by Phos2. The architecture of system like M3 is such that MKKK gets dephosphorylated by Phos1, whereas Phos2 dephosphorylates both MKK and MK. Finally, the MAPK cascade exhibiting more complex design of interaction such as M4 is such that MKKK and MKK are dephosphorylated by Phos1 whereas MKK and MK are dephosphorylated by Phos2. In addition, as it is plausible that the kinases can sequester their respective phosphatases by binding to them, this is considered in the design of the systems (PSEQ-sequestrated system; USEQ-Unsequestrated system). The robustness of different interaction designs of the systems is checked, considering both MichaelisMenten type kinetics (K1) and elementary mass action kinetics (K2). In the living systems, the MAPK cascade transmit both short and long duration signals where short duration signals trigger proliferation and long duration signals trigger cell differentiation. These signal variants are considered to interpret the systems behaviour. It is also tested how the robustness and signal response behaviour of K2 models are affected when K2 assumes quasi steady state (QSS). The combinations of the above variants resulted in 40 models (MODEL1204280001-40). All these 40 models are available from BioModels Database .
Models that correspond to type M4 with mass-action kinetics K2, in four condition 1) USEQ [ MODEL1204280020 - M4_K2_USEQ], 2) PSEQ [ MODEL1204280024 - M4_K2_PSEQ], 3) QSS_USEQ [ MODEL1204280036 - M4_K2_QSS_USEQ] and 4) QSS_PSEQ [ MODEL1204280040 - M4_K2_QSS_PSEQ] are available from the curated branch. The remaining 36 models can be accessed from the non-curated branch.
This model [ MODEL1204280034 - M2_K2_QSS_USEQ] correspond to type M2 with mass action kinetics K2, in QSS (quasi steady state) and USEQ (Unsequestrated ) condition. This model can accessed from the non-curated branch of BioModels Database .
This model is described in the article:
Different designs of kinase-phosphatase interactions and phosphatase sequestration shapes the robustness and signal flow in the MAPK cascade.
Sarma U, Ghosh I.
BMC Syst Biol. 2012 Jul 2;6(1):82.
Abstract:
ABSTRACT:
BACKGROUND: The three layer mitogen activated protein kinase (MAPK) signaling cascade exhibits different designs of interactions between its kinases and phosphatases. While the sequential interactions between the three kinases of the cascade are tightly preserved, the phosphatases of the cascade, such as MKP3 and PP2A, exhibit relatively diverse interactions with their substrate kinases. Additionally, the kinases of the MAPK cascade can also sequester their phosphatases. Thus, each topologically distinct interaction design of kinases and phosphatases could exhibit unique signal processing characteristics, and the presence of phosphatase sequestration may lead to further fine tuning of the propagated signal. RESULTS:
We have built four models of the MAPK cascade, each model with identical kinase-kinase interactions but unique kinases-phosphatases interactions. Our simulations unravelled that MAPK cascade's robustness to external perturbations is a function of nature of interaction between its kinases and phosphatases. The cascade's output robustness was enhanced when phosphatases were sequestrated by their target kinases. We uncovered a novel implicit/hidden negative feedback loop from the phosphatase MKP3 to its upstream kinase Raf-1, in a cascade resembling the B cell MAPK cascade. Notably, strength of the feedback loop was reciprocal to the strength of phosphatases' sequestration and stronger sequestration abolished the feedback loop completely. An experimental method to verify the presence of the feedback loop is also proposed. We further showed, when the models were activated by transient signal, memory (total time taken by the cascade output to reach its unstimulated level after removal of signal) of a cascade was determined by the specific designs of interaction among its kinases and phosphatases. CONCLUSIONS:
Differences in interaction designs among the kinases and phosphatases can differentially shape the robustness and signal response behaviour of the MAPK cascade and phosphatase sequestration dramatically enhances the robustness to perturbations in each of the cascade. An implicit negative feedback loop was uncovered from our analysis and we found that strength of the negative feedback loop is reciprocally related to the strength of phosphatase sequestration. Duration of output phosphorylation in response to a transient signal was also found to be determined by the individual cascade's kinase-phosphatase interaction design.

Compartments: compartment (size 1)

Species
- MKKK: symbol species_1; initial 300
- MKKK_P: symbol species_2; initial 0
- MKK: symbol species_3; initial 1200
- MKK_P: symbol species_4; initial 0
- MKK_PP: symbol species_5; initial 0
- MK: symbol species_6; initial 1200
- MK_P: symbol species_7; initial 0
- MK_PP: symbol species_8; initial 0
- P1: symbol species_9; initial 100
- P3: symbol species_11; initial 200
- Sig: symbol species_10; initial 20

Reactions
1. 1: MKKK => MKKK_P
   modifiers: Sig (raises the rate), MKKK
   rate = compartment_1 * function_1(species_1, parameter_1, species_10, k1)
   with k1 = 1
2. 2: MKKK_P => MKKK
   modifiers: P1 (raises the rate), MKK, MKK_P (lowers the rate), MK_PP (lowers the rate), MKKK, MKKK_P
   rate = compartment_1 * function_2(species_2, parameter_2, k2, species_9, species_3, species_4, species_8, species_1, parameter_11, parameter_5, parameter_6)
   with k2 = 0.086
3. 3: MKK => MKK_P
   modifiers: MKKK_P (raises the rate), MKK_P, MKK
   rate = compartment_1 * function_3(k3, species_2, species_3, parameter_3, species_4, parameter_4)
   with k3 = 0.01
4. 4: MKK_P => MKK_PP
   modifiers: MKKK_P (raises the rate), MKK (lowers the rate), MKK_P
   rate = compartment_1 * function_4(k4, species_2, species_4, parameter_4, species_3, parameter_3)
   with k4 = 15
5. 5: MKK_PP => MKK_P
   modifiers: MKK_P, MKK, MKKK_P (lowers the rate), P1 (raises the rate), MKKK, MKK_PP
   rate = compartment_1 * function_5(k5, species_5, parameter_5, species_4, species_3, species_2, species_9, parameter_2, species_1, parameter_11, parameter_6)
   with k5 = 0.092
6. 6: MKK_P => MKK
   modifiers: MKK_PP (lowers the rate), MKK, MKKK_P (lowers the rate), P1 (raises the rate), MKKK, MKK_P
   rate = compartment_1 * function_6(k6, species_4, parameter_6, species_5, species_3, species_2, species_9, parameter_2, species_1, parameter_11, parameter_5)
   with k6 = 0.086
7. 7: MK => MK_P
   modifiers: MKK_PP (raises the rate), MK_P, MK
   rate = compartment_1 * function_7(k7, species_5, species_6, parameter_7, species_7, parameter_8)
   with k7 = 0.01
8. 8: MK_P => MK_PP
   modifiers: MKK_PP (raises the rate), MK (lowers the rate), MK_P
   rate = compartment_1 * function_8(k7, species_5, species_7, parameter_8, species_6, parameter_7)
   with k7 = 15
9. 9: MK_PP => MK_P
   modifiers: MK_P, MK, P3 (raises the rate), MK_PP
   rate = compartment_1 * function_9(k9, species_8, parameter_9, species_7, species_6, species_11, parameter_10, parameter_12)
   with k9 = 0.092
10. 10: MK_P => MK
   modifiers: MK_PP (lowers the rate), MK, P3 (raises the rate), MK_P
   rate = compartment_1 * function_10(k10, species_7, parameter_10, species_8, species_6, species_11, parameter_9, parameter_12)
   with k10 = 0.086

Functions
- function_10(k10, MK_P, K10, MK_PP, MK, P3, K9, Kse2) = k10 * P3 * MK_P / K10 / (1 + MK_PP / K9 + MK_P / K10 + MK / Kse2)
- function_3(k3, MKKK_P, MKK, K3, MKK_P, K4) = k3 * MKKK_P * MKK / K3 / (1 + MKK / K3 + MKK_P / K4)
- function_4(k4, MKKK_P, MKK_P, K4, MKK, K3) = k4 * MKKK_P * MKK_P / K4 / (1 + MKK / K3 + MKK_P / K4)
- function_5(k5, MKK_PP, K5, MKK_P, MKK, MKKK_P, P1, K2, MKKK, Kse1, K6) = k5 * P1 * MKK_PP / K5 / (1 + MKKK_P / K2 + MKKK / Kse1 + MKK_PP / K5 + MKK_P / K6 + MKK / Kse1)
- function_6(k6, MKK_P, K6, MKK_PP, MKK, MKKK_P, P1, K2, MKKK, Kse1, K5) = k6 * P1 * MKK_P / K6 / (1 + MKKK_P / K2 + MKKK / Kse1 + MKK_PP / K5 + MKK_P / K6 + MKK / Kse1)
- function_1(MKKK, K1, Sig, k1) = Sig * k1 * MKKK / (K1 + MKKK)
- function_2(MKKK_P, K2, k2, P1, MKK, MKK_P, MKK_PP, MKKK, Kse1, K5, K6) = k2 * P1 * MKKK_P / K2 / (1 + MKKK_P / K2 + MKKK / Kse1 + MKK / Kse1 + MKK_P / K6 + MKK_PP / K5)
- function_7(k7, MKK_PP, MK, K7, MK_P, K8) = k7 * MKK_PP * MK / K7 / (1 + MK / K7 + MK_P / K8)
- function_8(k7, MKK_PP, MK_P, K8, MK, K7) = k7 * MKK_PP * MK_P / K8 / (1 + MK / K7 + MK_P / K8)
- function_9(k9, MK_PP, K9, MK_P, MK, P3, K10, Kse2) = k9 * P3 * MK_PP / K9 / (1 + MK_PP / K9 + MK_P / K10 + MK / Kse2)

Parameters
parameter_1 (K1) = 100; parameter_2 (K2) = 54.3; parameter_3 (K3) = 50.5; parameter_4 (K4) = 500; parameter_5 (K5) = 26.6; parameter_6 (K6) = 108.6; parameter_7 (K7) = 50.5; parameter_8 (K8) = 500; parameter_9 (K9) = 24.6; parameter_10 (K10) = 108.6; parameter_11 (Kse1) = 3e+51; parameter_12 (Kse2) = 3e+51

Events
- event_1: when time > 60000, set species_10 = 0